EC 1.1.1.338: (2R)-3-sulfolactate dehydrogenase (NADP(+))

Reaction catalysed:
- (2R)-3-sulfolactate + NADP(+) = 3-sulfopyruvate + NADPH + H(+)
Other names: (R)-sulfolactate dehydrogenase
Comments:
- The enzyme from the bacterium Chromohalobacter salexigens can only utilize NADP(+).
- It functions both biosynthetically in coenzyme M biosynthesis and degradatively, in the degradation of sulfolactate.
- It can not use (S)-malate and (S)-lactate.
Class: Oxidoreductases (EC 1.-.-.-) > Acting on the CH-OH group of donors (EC 1.1.-.-) > With NAD(+) or NADP(+) as acceptor (EC 1.1.1.-)
Rhea reactions: (2R)-3-sulfolactate + NADP(+) = 3-sulfopyruvate + NADPH + H(+) (RHEA:15537)

Swiss-Prot proteins (1 in 1 organisms):
- Chromohalobacter israelensis (strain ATCC BAA-138 / DSM 3043 / CIP 106854 / NCIMB 13768 / 1H11) (Chromohalobacter salexigens): comC (Q1QWN5)
